SHCBP1 (SHC SH2-domain binding protein 1)
Signalling relations curated in SPIKE. Organism: Homo sapiens.

Interacts with: YWHAG (Y2H) [PMID 15324660, 17145710, 17353931]; ZUP1 (IP) [PMID 16189514]; SFN [PMID 15778465]; SHC1 (IP) [PMID 16189514]